Organism: Mus musculus (Mouse)

Member: Dihydroxyacetone phosphate acyltransferase, gene Gnpat, UniProt P98192, EC 2.3.1.42
  dihydroxyacetone phosphate + an acyl-CoA => a 1-acylglycerone 3-phosphate + CoA [RHEA:17657] PMID:10395968, PMID:12874108
  dihydroxyacetone phosphate + hexadecanoyl-CoA => 1-hexadecanoylglycerone 3-phosphate + CoA [RHEA:40715] PMID:10395968, PMID:12874108
  Location: Peroxisome membrane; Peripheral membrane protein; Matrix side
  Evidence for the pathway: experimental (PMID:12874108)
Member: Cytosolic phospholipase A2, gene Pla2g4a, UniProt P47713, EC 3.1.1.4, 3.1.1.5
  a 1,2-diacyl-sn-glycero-3-phosphocholine + H2O => a 1-acyl-sn-glycero-3-phosphocholine + a fatty acid + H(+) [RHEA:15801] PMID:1904318
  a 1-O-alkyl-2-acyl-sn-glycero-3-phosphocholine + H2O => a 1-O-alkyl-sn-glycero-3-phosphocholine + a fatty acid + H(+) [RHEA:36231]
  a 1-acyl-sn-glycero-3-phosphocholine + H2O => sn-glycerol 3-phosphocholine + a fatty acid + H(+) [RHEA:15177]
  1-hexadecanoyl-2-(5Z,8Z,11Z,14Z-eicosatetraenoyl)-sn-glycero-3-phosphocholine + H2O => 1-hexadecanoyl-sn-glycero-3-phosphocholine + (5Z,8Z,11Z,14Z)-eicosatetraenoate + H(+) [RHEA:40427]
  1,2-di-(5Z,8Z,11Z,14Z-eicosatetraenoyl)-sn-glycero-3-phosphocholine + H2O => 1-(5Z,8Z,11Z,14Z-eicosatetraenoyl)-sn-glycero-3-phosphocholine + (5Z,8Z,11Z,14Z)-eicosatetraenoate + H(+) [RHEA:41075]
  1-octadecanoyl-2-(5Z,8Z,11Z,14Z-eicosatetraenoyl)-sn-glycero-3-phosphocholine + H2O => 1-octadecanoyl-sn-glycero-3-phosphocholine + (5Z,8Z,11Z,14Z)-eicosatetraenoate + H(+) [RHEA:40519] PMID:9403693
  1-hexadecanoyl-2-(9Z,12Z-octadecadienoyl)-sn-glycero-3-phosphocholine + H2O => (9Z,12Z)-octadecadienoate + 1-hexadecanoyl-sn-glycero-3-phosphocholine + H(+) [RHEA:40811]
  1-octadecanoyl-2-(9Z,12Z,15Z-octadecatrienoyl)-sn-glycero-3-phosphocholine + H2O => (9Z,12Z,15Z)-octadecatrienoate + 1-octadecanoyl-sn-glycero-3-phosphocholine + H(+) [RHEA:41307]
  1-(5Z,8Z,11Z,14Z-eicosatetraenoyl)-2-hexadecanoyl-sn-glycero-3-phosphocholine + H2O => 1-(5Z,8Z,11Z,14Z-eicosatetraenoyl)-sn-glycero-3-phosphocholine + hexadecanoate + H(+) [RHEA:41071]
  1-O-hexadecyl-2-(5Z,8Z,11Z,14Z)-eicosatetraenoyl-sn-glycero-3-phosphocholine + H2O => 1-O-hexadecyl-sn-glycero-3-phosphocholine + (5Z,8Z,11Z,14Z)-eicosatetraenoate + H(+) [RHEA:41067]
  1,2-di-(9Z-octadecenoyl)-sn-glycero-3-phospho-(1'-sn-glycerol) + H2O => 1-(9Z-octadecenoyl)-sn-glycero-3-phospho-(1'-sn-glycerol) + (9Z)-octadecenoate + H(+) [RHEA:41123]
  1-octadecanoyl-2-(5Z,8Z,11Z,14Z-eicosatetraenoyl)-sn-glycero-3-phosphate + H2O => 1-octadecanoyl-sn-glycero-3-phosphate + (5Z,8Z,11Z,14Z)-eicosatetraenoate + H(+) [RHEA:40451]
  1-hexadecanoyl-sn-glycero-3-phosphocholine + H2O => sn-glycerol 3-phosphocholine + hexadecanoate + H(+) [RHEA:40435]
  2-(prostaglandin E2)-sn-glycero-3-phosphoethanolamine + H2O => sn-glycero-3-phosphoethanolamine + prostaglandin E2 + H(+) [RHEA:53704]
  2-[(15S)-hydroxy-(5Z,8Z,11Z,13E)-eicosatetraenoyl]-sn-glycero-3-phosphocholine + H2O => (15S)-hydroxy-(5Z,8Z,11Z,13E)-eicosatetraenoate + sn-glycerol 3-phosphocholine + H(+) [RHEA:53700]
  2-[(15R)-hydroxy-(5Z,8Z,11Z,13E)-eicosatetraenoyl]-sn-glycero-3-phosphocholine + H2O => (15R)-hydroxy-(5Z,8Z,11Z,13E)-eicosatetraenoate + sn-glycerol 3-phosphocholine + H(+) [RHEA:53696]
  2-(prostaglandin E2)-sn-glycero-3-phosphocholine + H2O => prostaglandin E2 + sn-glycerol 3-phosphocholine + H(+) [RHEA:53692]
  2-[(11R)-hydroxy-(5Z,8Z,12E,14Z)-eicosatetraenoyl]-sn-glycero-3-phosphocholine + H2O => (11R)-hydroxy-(5Z,8Z,12E,14Z)-eicosatetraenoate + sn-glycerol 3-phosphocholine + H(+) [RHEA:53688]
  1-(5Z,8Z,11Z,14Z-eicosatetraenoyl)-2-O-hexadecyl-sn-glycero-3-phosphocholine + H2O => 2-O-hexadecyl-sn-glycero-3-phosphocholine + (5Z,8Z,11Z,14Z)-eicosatetraenoate + H(+) [RHEA:41271]
  1-octadecanoyl-2-(5Z,8Z,11Z,14Z-eicosatetraenoyl)-sn-glycero-3-phosphocholine + glycerol => 1-(5Z,8Z,11Z,14Z-eicosatetraenoyl)-glycerol + 1-octadecanoyl-sn-glycero-3-phosphocholine [RHEA:41099]
  1-octadecanoyl-2-(9Z,12Z,15Z-octadecatrienoyl)-sn-glycero-3-phosphocholine + glycerol => 1-(9Z,12Z,15Z-octadecatrienoyl)-glycerol + 1-octadecanoyl-sn-glycero-3-phosphocholine [RHEA:41087]
  Regulation: Activated by cytosolic calcium, which is necessary for binding to membrane lipids (PubMed:1904318). Activated by phosphorylation in response to mitogenic stimuli (PubMed:10978317). Stimulated by agonists such as ATP and thrombin (PubMed:10978317).
  Location: Cytoplasm. Golgi apparatus membrane. Nucleus envelope
  Evidence for the pathway: experimental (PMID:1904318)

Pathway: glycerophospholipid metabolism (membrane lipid metabolism) in Mus musculus (Mouse).
